Adult locomotory behavior enabled by tdp1 Drer
Organism: Danio rerio
Type: Gene Ontology causal activity model
Gene products: tdp1

Activities:
1. phosphodiesterase activity, acting on 3'-phosphoglycolate-terminated DNA strands, enabled by tdp1 [mutant phenotype: PMID 33514542]
   part of: adult locomotory behavior [PMID 33514542]